Organism: Homo sapiens

Ligands in cell-cell communication lists:
- Cyclic GMP: listed by MEBOCOST, MetaLinksDB; metabolite channel; metabolite activation
- Calcium: listed by MetaLinksDB; metabolite activation; score 968

Receptor: CNGA1
Protein name: Cyclic nucleotide-gated channel alpha-1